MNXR205040: reaction in the MetaNetX namespace

Reaction: diphosphate (MNXM11) + (11E)-octadecenoyl-CoA (MNXM145645) + H(+) (MNXM1) + AMP (MNXM728294) = trans-vaccenic acid (MNXM1372018) + ATP (MNXM3) + CoA (MNXM727276)
Mass and charge balanced.
Compounds:
- diphosphate (MNXM11; chebi:33019), HO7P2, charge -3, SMILES [H]OP(=O)([O-])OP(=O)([O-])[O-]
- (11E)-octadecenoyl-CoA (MNXM145645; chebi:74296), C39H64N7O17P3S, charge -4, SMILES CCCCCC/C=C/CCCCCCCCCC(=O)SCCNC(=O)CCNC(=O)[C@H](O)C(C)(C)COP(=O)([O-])OP(=O)([O-])OC[C@H]1O[C@@H](N2C=NC3=C2N=CN=C3N)[C@H](O)[C@@H]1OP(=O)([O-])[O-]
- H(+) (MNXM1; mnx:PROTON), H, charge 1, SMILES [H+]
- AMP (MNXM728294; chebi:456215), C10H12N5O7P, charge -2, SMILES NC1=NC=NC2=C1N=CN2[C@@H]1O[C@H](COP(=O)([O-])[O-])[C@@H](O)[C@H]1O
- trans-vaccenic acid (MNXM1372018; chebi:28727), C18H34O2, charge 0, SMILES CCCCCC/C=C/CCCCCCCCCC(=O)O
- ATP (MNXM3; chebi:30616), C10H12N5O13P3, charge -4, SMILES NC1=NC=NC2=C1N=CN2[C@@H]1O[C@H](COP(=O)([O-])OP(=O)([O-])OP(=O)([O-])[O-])[C@@H](O)[C@H]1O
- CoA (MNXM727276; chebi:57287), C21H32N7O16P3S, charge -4, SMILES CC(C)(COP(=O)([O-])OP(=O)([O-])OC[C@H]1O[C@@H](N2C=NC3=C2N=CN=C3N)[C@H](O)[C@@H]1OP(=O)([O-])[O-])[C@@H](O)C(=O)NCCC(=O)NCCS

The same reaction in each source database:
- VMH HMR_0259: ATP + Coenzyme A + trans-vaccenate => AMP + Diphosphate + vaccenyl coenzyme A
- VMH HMR_2963: ATP + Coenzyme A + trans-vaccenate => AMP + Diphosphate + vaccenyl coenzyme A
